pseudoionone (cpd23846) in ModelSEED biochemistry

formula C13H20O, charge 0, mass 192.0; SMILES CC(=O)/C=C/C=C(\C)CCC=C(C)C; InChIKey JXJIQCXXJGRKRJ-KOOBJXAQSA-N

Synonyms: (3E,5E)-6,10-dimethylundeca-3,5,9-trien-2-one; 2,6-Dimethylundeca-2,6,8-triene-10-one; 6,10-Dimethyl-3,5,9-undecatrien-2-one; 6,10-Dimethyl-3,5,9-undecatriene-2-one; Citrylideneacetone

MetaCyc CPD-13371; ChEBI 67207

Formed in:
- 2 O2 + Lycopene => 2 pseudoionone + 4,9-dimethyldodeca-2,4,6,8,10-pentaene-1,12-dial (rxn22863)
- 2 O2 + Lycopene => Geranial + pseudoionone + (2E,4E,6E,8E,10E,12E)-2,6,11-trimethyltetradeca-2,4,6,8,10,12-hexaenedial (rxn22864)
- 2 O2 + Lycopene => Sulcatone + pseudoionone + (2E,4E,6E,8E,10E,12E,14E)-4,8,13-trimethylhexadeca-2,4,6,8,10,12,14-heptaenedial (rxn22865)
- O2 + 5-cis-lycopene => pseudoionone + 5-cis-10'-apo-lycopenal (rxn56528)
- O2 + 13-cis-lycopene => pseudoionone + 13-cis-10'-apo-lycopenal (rxn56529)